Automatic matches of the figure's words to Homo sapiens gene names (unchecked): APC, CTNNB1, WIF1

Caption: Canonical wnt signalling pathway (Kharaishvili et al. 2011)
Paper: Signalling pathways in a nutshell: from pathogenesis to therapeutical implications in prostate cancer. Aviv Philip Goncharov, et al. Ann Med. 2025 May 15;57(1). PMC12082737, F3
Pathway figure: Canonical wnt signalling pathway (Kharaishvili et al
